Possible Homo sapiens genes, matched automatically to the figure's text: SST, PPID, PPIA, PPIG

Caption: Differential trafficking of somatostatin receptors. Agonist activation of SSTs triggers activation of the associated heterotrimeric G protein that in turn stimulates a second messenger system. Quenching of this signal involves phosphorylation of the receptor by GRKs. Phosphorylation by GRKs increases the affinity for arrestins, which uncouple the receptor from the G protein and target the receptor to clathrin-coated pits for internalization. Return to its resting state requires dissociation or degradation of the agonist, dephosphorylation, and dissociation of arrestin. For SST5, the catalytic PP1γ subunit was identified to catalyze S/T dephosphorylation at the plasma membrane within seconds to minutes after agonist removal. SST5 forms unstable complexes with arrestins that are rapidly disrupted. After dephosphorylation, SST5 is either resensitized at the plasma membrane or recycled back through an endosomal pathway. For SST2, the catalytic PP1β subunit was identified to catalyze S/T dephosphorylation. SST2 forms stable complexes with arrestins that cointernalize into the same endocytic vesicles. This dephosphorylation process is initiated at the plasma membrane and continues along the endosomal pathway. PP1β-mediated dephosphorylation promotes dissociation of arrestins and, hence, facilitates quenching of arrestin-dependent signaling. Subsequently, SST2 is recycled back through an endosomal pathway to the plasma membrane. For SST3, the catalytic PP1α/β subunits were identified to catalyze S/T dephosphorylation at the plasma membrane within seconds to minutes after agonist removal. SST3 forms unstable complexes with arrestins that are rapidly disrupted. After dephosphorylation, SST3 is either subject to lysosomal degradation or recycled back to the plasma membrane through an endosomal pathway.
Paper: International Union of Basic and Clinical Pharmacology. CV. Somatostatin Receptors: Structure, Function, Ligands, and New Nomenclature. Thomas Günther, et al. Pharmacol Rev. 2018 Oct;70(4):763-835. PMC6148080, Fig. 20
Pathway figure: Differential trafficking of somatostatin receptors
